2-ACYL-GPE (cpd21851) in ModelSEED biochemistry

formula C6H13NO7PR, charge 0; SMILES *C(=O)O[C@H](CO)COP(=O)([O-])OCC[NH3+]

Synonyms: O-(2-acyl-sn-glycero-3-phospho)-ethanolamine; a 1-lysophosphatidylethanolamine; a 2-acyl-1-lyso-sn-glycero-3-phosphoethanolamine; a 2-acyl-1-lysophosphatidylethanolamine; a 2-acyl-sn-glycero-3-phosphoethanolamine

MetaCyc 2-ACYL-GPE

Formed in:
- H2O + L-1-PHOSPHATIDYL-ETHANOLAMINE <=> 2-ACYL-GPE + Fatty-Acids (rxn26466, EC 3.1.1.32)
- Diacylglycerol-Prolipoproteins + L-1-PHOSPHATIDYL-ETHANOLAMINE <=> H+ + 2-ACYL-GPE + a-mature-triacylated-lipoprotein (rxn44381, EC 2.3.1.269)
- 2-ACYL-GPE [outside] <=> 2-ACYL-GPE [inside] (rxn48526)
- core oligosaccharide-lipid A (E. coli K-12 core type) (no GlcNAc) + 1-hexadecanoyl-2-acyl-sn-glycero-3-phosphoethanolamine <=> 2-ACYL-GPE + a hepta-acylated core oligosaccharide lipid A (E. coli K-12 type) (rxn59393)
Consumed in:
- Acyl-[acyl-carrier protein] + 2-ACYL-GPE <=> ACP + L-1-PHOSPHATIDYL-ETHANOLAMINE (rxn19066, EC 2.3.1.40)
- Glycerophosphoglycerol + 2-ACYL-GPE <=> Glycerophosphoethanolamine + Lysophospholipids (rxn47837)
- H2O + 2-ACYL-GPE <=> Glycerophosphoethanolamine + Carboxylates (rxn48159)
- Glycerophosphoglycerol + 2-ACYL-GPE <=> Glycerophosphoethanolamine + Lysophosphatidylglycerols (rxn57307)